Text mining of the figure suggests these Homo sapiens genes: APP, SIRT6, MTOR

Caption: The p53-Aβ feedback loop revisited. The p53 protein inhibits the amyloid cascade by repressing the transcription of BACE1. Additionally, p53 inhibits the mTOR signaling pathway, resulting in Aβ protein clearance through the induction of autophagy. However, Aβ peptides may prevent these neuroprotective p53 effects through posttranscriptional repression of p53, which leads to reduced binding of p53 to the promotor of the anti-aging gene, SIRT6. Aβ, amyloid beta; AICD, amyloid precursor protein intracellular domain; APP, amyloid precursor protein; BACE1, beta-site APP-cleaving enzyme 1; mTOR, mammalian target of rapamycin; sAPPβ, soluble amyloid precursor protein beta; SIRT6, sirtuin-6
Paper: The pleiotropic role of p53 in functional/dysfunctional neurons: focus on pathogenesis and diagnosis of Alzheimer’s disease. Giulia Abate, et al. Alzheimers Res Ther. 2020;12:160. PMC7712978, F2
Pathway figure: P53-AB feedback loop revisited
